Reaction: H2O + N-[(R)-3-Hydroxybutyryl]-L-glutamyl-L-leucyl-D-leucyl-L-valyl-L-aspartyl-D-leucyl-L-leucyl-N-acetylcysteamine thioester <-> N-Acetylcysteamine + N-[(R)-3-Hydroxybutyryl]-L-glutamyl-L-leucyl-D-leucyl-L-valyl-L-aspartyl-D-leucyl-L-leucine (SABIO-RK)